Reaction: O-[S-(17Z,29Z-octatetracontadienoylpantetheine)-4'-phosphoryl]-L-serine residue (MNXM11032) + Malonyl-acyl-carrierprotein- (MNXM731940) = O-[S-3-oxo-(19Z,31Z-pentacontadienoylpantetheine)-4'-phosphoryl]-L-serine residue (MNXM11037) + CO2 (MNXM13) + Holo-ACP-Synthases (MNXM527166)
Not balanced or not checked.
Compounds:
- O-[S-(17Z,29Z-octatetracontadienoylpantetheine)-4'-phosphoryl]-L-serine residue (MNXM11032; chebi:87911), C62H115N3O9PS*2, charge -1, SMILES [*]N[C@@H](COP(=O)([O-])OCC(C)(C)[C@@H](O)C(=O)NCCC(=O)NCCSC(=O)CCCCCCCCCCCCCCC/C=C\CCCCCCCCCC/C=C\CCCCCCCCCCCCCCCCCC)C([*])=O
- Malonyl-acyl-carrierprotein- (MNXM731940; seedM:cpd11492)
- O-[S-3-oxo-(19Z,31Z-pentacontadienoylpantetheine)-4'-phosphoryl]-L-serine residue (MNXM11037; chebi:87912), C64H117N3O10PS*2, charge -1, SMILES [*]N[C@@H](COP(=O)([O-])OCC(C)(C)[C@@H](O)C(=O)NCCC(=O)NCCSC(=O)CC(=O)CCCCCCCCCCCCCCC/C=C\CCCCCCCCCC/C=C\CCCCCCCCCCCCCCCCCC)C([*])=O
- CO2 (MNXM13; chebi:16526), CO2, charge 0, SMILES O=C=O
- Holo-ACP-Synthases (MNXM527166; seedM:cpd27255)

The same reaction in each source database:
- ModelSEED: Malonyl-acyl-carrierprotein- + a cis,cis-delta17,29-C48:2-[acp] = CO2 + Holo-ACP-Synthases + a cis,cis-delta19,31-3-oxo-C50:2-[acp]

Names: cis,cis-delta19,31-3-oxo-C50:2-[acyl-carrier protein] synthase; RXN1G-883.c; beta-ketoacyl-[acyl-carrier-protein] synthase II
EC numbers: 2.3.1.179 (beta-ketoacyl-[acyl-carrier-protein] synthase II)
Source identifiers: ModelSEED rxn26712
MetaNetX MNXR177861
